Reaction: 2 H2O + dCTP <-> Diphosphate + NH3 + dUMP (SABIO-RK)

Methanocaldococcus jannaschii: dCTP deaminase (dUMP-forming) (EC 3.5.4.30).
  - H2O + dCTP => NH3 + Diphosphate + dUMP; rate law Competitive inhibition; recombinant; pH 6.8, 25 °C; kcat 0.2 s^-1, concentration(dUTP) 0.001 M, concentration(unknown compound) 2e-06 M, concentration(dCTP) 0.001 M
  - H2O + dCTP => dUMP + Diphosphate + NH3; recombinant; pH 6.8, 25 °C; concentration(unknown compound) 7e-06 M, kcat 0.27 s^-1, concentration(dCTP) 0.002 M
  - H2O + dCTP => NH3 + Diphosphate + dUMP; rate law Competitive inhibition; recombinant; pH 6.8, 25 °C; concentration(dCTP) 1e-05 to 0.0005 M, concentration(unknown compound) 1e-06 M, Ki(dUTP) 0.0005 M
  - H2O + dCTP => Diphosphate + NH3 + dUMP; recombinant; pH 6.8, 25 °C; concentration(dCTP) 0.001 M, kcat 0.3 s^-1, concentration(unknown compound) 2e-06 M
Methanocaldococcus jannaschii: dCTP deaminase (dUMP-forming) (EC 3.5.4.30), dcd (Q57872). Source: A bifunctional dCTP deaminase-dUTP nucleotidohydrolase from the hyperthermophilic archaeon Methanocaldococcus jannaschii (PMID 12670946).
  - dCTP + H2O => dUMP + NH3 + Diphosphate; inhibited by dUTP; recombinant; pH 6.8, 75 °C; kcat 5 s^-1, concentration(unknown compound) 7e-06 M, concentration(dCTP) 0.002 M
  - H2O + dCTP => dUMP + NH3 + Diphosphate; rate law Hill Cooperativity; recombinant; pH 6.8, 25 °C; concentration(unknown compound) 1e-06 M, Hill coefficient(dCTP) 1.9, S_half(dCTP) 4e-05 M, kcat 0.41 s^-1, concentration(dCTP) 1e-05 to 0.0005 M
  - dCTP + H2O => dUMP + NH3 + Diphosphate; inhibited by dTTP; rate law Competitive inhibition; recombinant; pH 6.8, 25 °C; Ki(dTTP) 0.0001 M, concentration(unknown compound) 1e-06 M, concentration(dCTP) 1e-05 to 0.0005 M